Phospholipid metabolism in Shigella flexneri

Class: Lipid metabolism

Member: Phosphate acyltransferase, gene plsX (SF1094), UniProt Q83RS9, EC 2.3.1.274
  a fatty acyl-[ACP] + phosphate = an acyl phosphate + holo-[ACP] [RHEA:42292]
  Location: Cytoplasm
  Function: Catalyzes the reversible formation of acyl-phosphate (acyl-PO(4)) from acyl-[acyl-carrier-protein] (acyl-ACP). This enzyme utilizes acyl-ACP as fatty acyl donor, but not acyl-CoA.
  Evidence for the pathway: by sequence model
Member: Glycerol-3-phosphate acyltransferase, gene plsY (SF3100), UniProt P59252, EC 2.3.1.15, 2.3.1.n5
  sn-glycerol 3-phosphate + an acyl-CoA = a 1-acyl-sn-glycero-3-phosphate + CoA [RHEA:15325]
  a fatty acyl-[ACP] + sn-glycerol 3-phosphate = a 1-acyl-sn-glycero-3-phosphate + holo-[ACP] [RHEA:42300]
  Location: Cell inner membrane; Multi-pass membrane protein
  Evidence for the pathway: by sequence model
